A drug

## Properties
Formula: C21H23N3O2
Exact mass: 349.1790
Mol weight: 349.43

## Efficacy
Antineoplastic, Histone deacetylase inhibitor

## Pathways of the targets
Cell cycle (hsa04110)
Notch signaling pathway (hsa04330)
Pathways in cancer (hsa05200)

## Metabolism
Enzyme: CYP3A4

## Interactions
CYP inhibition: CYP2D6

## Class
Antineoplastic
DG03133  Histone deacetylase inhibitor
Metabolizing enzyme substrate
DG01633  CYP3A/CYP3A4 substrate
DG02913  CYP3A4 substrate
Metabolizing enzyme inhibitor
DG01645  CYP2D6 inhibitor

The drug described above: Panobinostat (USAN/INN)
KEGG drug D10319
Also called: Farydak (TN)

## Classification
Anatomical Therapeutic Chemical (ATC) classification > L ANTINEOPLASTIC AND IMMUNOMODULATING AGENTS > L01 ANTINEOPLASTIC AGENTS > L01X OTHER ANTINEOPLASTIC AGENTS > L01XH Histone deacetylase (HDAC) inhibitors > L01XH03 Panobinostat
Drug groups > Antineoplastic > DG03133  Histone deacetylase inhibitor > DG01403  Panobinostat
Drug groups > Metabolizing enzyme substrate > DG01633  CYP3A/CYP3A4 substrate > DG02913  CYP3A4 substrate > DG01403  Panobinostat
Drug groups > Metabolizing enzyme inhibitor > DG01645  CYP2D6 inhibitor > DG01403  Panobinostat
Target-based classification of drugs > Enzymes > Hydrolases (EC3) > Histone deacetylase > HDAC
Drug metabolizing enzymes and transporters [br08309.html] > Drug metabolizing enzymes

## Comment
ATC code: L01XH03
Chemical structure group: DG01403

## Cross-references
CAS: 404950-80-7
PubChem: 163312349
ChEBI: 85990
PDB-CCD: LBH[PDBj]
